Data on one enzyme class from the literature (BRENDA)
Reaction: ATP + L-alanine + an [acyl-carrier protein] = AMP + diphosphate + an L-alanyl-[acyl-carrier protein]

Mocibob, M.; Ivic, N.; Bilokapic, S.; Maier, T.; Luic, M.; Ban, N.; Weygand-Durasevic, I. Homologs of aminoacyl-tRNA synthetases acylate carrier proteins and provide a link between ribosomal and nonribosomal peptide synthesis (2010), Proc. Natl. Acad. Sci. USA, 107, 14585-14590.
Organisms: Agrobacterium tumefaciens
Natural substrates and products: ATP + L-alanine + [acyl-carrier protein Atu2571] -> AMP + diphosphate + L-alanyl-[acyl-carrier protein Atu2571]
Substrates and products: ATP + L-alanine + [acyl-carrier protein Atu2571] -> AMP + diphosphate + L-alanyl-[acyl-carrier protein Atu2571] (the carrier protein Atu2571 is cloned and overexpressed in Escherichia coli (UniProt: A9CHM9). The 4'-phosphopantetheinyl prosthetic group is attached to purified apo-carrier proteins. The enzyme is homologous to the catalytic domain of highly diverged, atypical seryl-tRNA synthetases found only in methanogenic archaea and are deprived of the tRNA-binding domain. In comparison to seryl-tRNA synthetases, the homolog displays different and relaxed amino acid specificity. The homolog lacks canonical tRNA aminoacylating activity and instead transfers activated amino acid to phosphopantetheine prosthetic group of putative carrier proteins, whose genes are identified in the genomic surroundings of the homolog. In the ATP-diphosphate exchange assay the enzyme prefers L-alanine over L-glycine or L-serine about 30-40fold, and activates L-Glu and L-Pro albeit more than three orders of magnitude less efficiently than L-alanine)
KM: 0.0047 mM for [acyl-carrier protein Atu2571] (pH 7.5, 30°C)
kcat: 0.31 s-1 for [acyl-carrier protein Atu2571] (pH 7.5, 30°C)
kcat/KM: 68 mM-1 s-1 for [acyl-carrier protein Atu2571] (pH 7.5, 30°C)
Subunits: x * 25698, calculated from sequence
Molecular weight: 25698 Da (x * 25698, calculated from sequence)
pH optimum: 7.5 (assay at)
Temperature optimum: 30 °C (assay at)

Enzyme: EC 6.2.1.B5: L-alanine:[acyl-carrier protein] ligase (AMP forming).
Class: Ligases > Forming carbon-sulfur bonds > Acid-thiol ligases
Synonyms: aa:CP ligase, Atu2573 protein
Mocibob 2010, Protein: Atu2573 (Q7CWR3) (homologous to the catalytic domain of highly diverged, atypical seryl-tRNA synthetases found only in methanogenic archaea and are deprived of the tRNA-binding domain)
Mocibob 2010, Names used: aa:CP ligase; Atu2573 protein